LINC01561 (Homo sapiens): relations recorded in Comparative Toxicogenomics Database

LINC01561 is affected by aflatoxin B1 [PMID 27153756]; aristolochic acid A [PMID 33212167]; triclosan [PMID 30510588].